Pathway figure: Model for APOBEC3B mutagenesis in cancer
Paper: Molecular mechanism and clinical impact of APOBEC3B-catalyzed mutagenesis in breast cancer. Reuben S Harris. Breast Cancer Res. 2015;17(1):8. PMC4303225, F3

Caption: Model for APOBEC3B mutagenesis in cancer. The central pathway goes left to right and then circles back to depict error-free base excision repair of two C-to-U lesions catalyzed by APOBEC3B (A3B). Most genomic uracils are probably repaired in this manner. However, intermediates in this repair process can lead to a variety of mutagenic outcomes. Top left: C-to-T mutations can result from DNA synthesis over uracilated templates (as in Figure ) or from synthesis over an abasic site because most DNA polymerases insert deoxy-adenosine opposite this non-instructional lesion. Bottom left: C-to-G transversions most likely occur when REV1 inserts deoxy-cytidine opposite an abasic site followed by repair of the original lesion or a round of DNA synthesis. Top right: a single-stranded DNA break (SSB) can result from cleavage of the phosphodiester backbone by APEX (normal component of BER). Bottom right: A double-stranded DNA break (DSB) can result from opposing APEX-mediated endonucleolytic cleavages, or from a DNA replication fork hitting a single-stranded break. Both single- and double-stranded breaks can lead to additional mutagenic outcomes such as kataegis (A3B-catalyzed deamination of exposed single-stranded DNA) and insertions, deletions, amplifications, inversions, and translocations. LIG, DNA ligase; POL, polymerase; UDG, uracil DNA glycosylase.
